lens fiber cell differentiation enabled by plaat1 Drer
Organism: Danio rerio
Type: Gene Ontology causal activity model
Gene products: hsf4, plaat1

Activities in causal order:
1. activity of plaat1 [PMID 33854238]
   is causally upstream of or within step 2 (lens fiber cell differentiation) [PMID 33854238]

2. lens fiber cell differentiation
   occurs in: lens fiber cell [PMID 33854238]

3. activity of plaat1 [PMID 33854238]
   is causally upstream of or within step 4 (organelle disassembly) [PMID 33854238]

4. organelle disassembly
   occurs in: lens fiber cell [PMID 33854238]

5. activity of hsf4 [PMID 33854238]
   is causally upstream of or within step 6 (lens fiber cell differentiation) [PMID 33854238]

6. lens fiber cell differentiation
   occurs in: lens fiber cell [PMID 33854238]

7. activity of hsf4 [PMID 33854238]
   is causally upstream of or within step 8 (organelle disassembly) [PMID 33854238]

8. organelle disassembly
   occurs in: lens fiber cell [PMID 33854238]